alpha-Kdo-(2->4)-alpha-Kdo-(2->6)-(octadecanoyl)-lipid IVA (H. pylori) (cpd46624) in ModelSEED biochemistry

formula C114H206N2O38P2, charge -6, mass 2274.82; SMILES CCCCCCCCCCCCCCCCCC(=O)O[C@H](CCCCCCCCCCCCC)CC(=O)N[C@H]1[C@H](OC[C@H]2O[C@H](OP(=O)([O-])[O-])[C@H](NC(=O)C[C@H](O)CCCCCCCCCCCCCCC)[C@@H](OC(=O)C[C@H](O)CCCCCCCCCCCCC)[C@@H]2O)O[C@H](CO[C@]2(C(=O)[O-])C[C@@H](O[C@]3(C(=O)[O-])C[C@@H](O)[C@@H](O)[C@@H]([C@H](O)CO)O3)[C@@H](O)[C@@H]([C@H](O)CO)O2)[C@@H](OP(=O)([O-])[O-])[C@@H]1OC(=O)C[C@H](O)CCCCCCCCCCCCCCC; InChIKey NMLPBYMKBALXGR-FUXFHGLKSA-H

Synonyms: (Kdo)2-(octadecanoyl)-lipid IVA (H. pylori); octadecanoyl-(Kdo)2-lipid IV (A)  (H. pylori)

MetaCyc CPD2DNV-6

Formed in:
- H+ + Stearoyl-[acyl-carrier protein] + alpha-Kdo-(2->4)-alpha-Kdo-(2->6)-lipid IVA (H. pylori) <=> ACP + alpha-Kdo-(2->4)-alpha-Kdo-(2->6)-(octadecanoyl)-lipid IVA (H. pylori) (rxn58186)
Consumed in:
- Myristoyl-ACPs + alpha-Kdo-(2->4)-alpha-Kdo-(2->6)-(octadecanoyl)-lipid IVA (H. pylori) <=> ACP + alpha-D-Kdo-(2->4)-alpha-D-Kdo-(2->6)-lipid A (H. pylori) (rxn57569)